One subsystem of iECABU_c1320, a genome-scale metabolic model of Escherichia coli ABU 83972: 15 reactions and 10 genes.

1. Murein polymerizing transglycosylase
   2 Undecaprenyl-diphospho-N-acetylmuramoyl-(N-acetylglucosamine)-L-ala-D-glu-meso-2,6-diaminopimeloyl-D-ala-D-ala [cytosol] -> 2 H+ [cytosol] + Two linked disacharide pentapeptide murein units (uncrosslinked, middle of chain) [periplasm] + 2 Undecaprenyl diphosphate [cytosol]
   Genes: (mrcA and mviN) or (mrcB and mviN) or (mviN and pbpC)
   MetaNetX MNXR143249

2. Murein crosslinking transpeptidase 1A:(A2pm->D-ala) (periplasm)
   Two linked disacharide pentapeptide murein units (uncrosslinked, middle of chain) -> D-Alanine + Two disacharide linked murein units, pentapeptide crosslinked tetrapeptide (A2pm->D-ala) (middle of chain)  (periplasm)
   Genes: ftsI or mrdA or mrcB or mrcA
   MetaNetX MNXR101426

3. Murein L,D-carboxypeptidase (murein5px4p) (periplasm), EC 3.4.17.13
   H2O + Two disacharide linked murein units, pentapeptide crosslinked tetrapeptide (A2pm->D-ala) (middle of chain) -> D-Alanyl-D-alanine + Two disacharide linked murein units, tripeptide crosslinked tetrapeptide (A2pm->D-ala) (middle of chain)  (periplasm)
   MetaNetX MNXR143237

4. Murein D,D-carboxypeptidase (murein5px4p) (periplasm), EC 3.4.16.4
   H2O + Two disacharide linked murein units, pentapeptide crosslinked tetrapeptide (A2pm->D-ala) (middle of chain) -> D-Alanine + Two disacharide linked murein units, tetrapeptide corsslinked tetrapeptide (A2pm->D-ala) (middle of chain)  (periplasm)
   Genes: dacA or dacB or dacC or dacD
   MetaNetX MNXR143206

5. Murein crosslinking transpeptidase 1B:(A2pm->A2pm) (periplasm)
   Two linked disacharide pentapeptide murein units (uncrosslinked, middle of chain) -> D-Alanyl-D-alanine + Two disacharide linked murein units, pentapeptide corsslinked tripeptide (A2pm->A2pm) (middle of chain)  (periplasm)
   Genes: mrcB or mrcA
   MetaNetX MNXR143204

6. Murein L,D-carboxypeptidase (murein5px3p) (periplasm), EC 3.4.17.13
   H2O + Two disacharide linked murein units, pentapeptide corsslinked tripeptide (A2pm->A2pm) (middle of chain) -> D-Alanyl-D-alanine + Two disacharide linked murein units, tripeptide crosslinked tripeptide (A2pm->A2pm) (middle of chain)  (periplasm)
   MetaNetX MNXR143241

7. Murein L,D-carboxypeptidase (murein5p5p) (periplasm), EC 3.4.17.13
   H2O + Two linked disacharide pentapeptide murein units (uncrosslinked, middle of chain) -> D-Alanyl-D-alanine + Two linked disacharide pentapeptide and tripeptide murein units (uncrosslinked, middle of chain)  (periplasm)
   MetaNetX MNXR143239

8. Murein D,D-carboxypeptidase (murein5p3p) (periplasm), EC 3.4.16.4
   H2O + Two linked disacharide pentapeptide and tripeptide murein units (uncrosslinked, middle of chain) -> D-Alanine + Two linked disacharide tetrapeptide and tripeptide murein units (uncrosslinked, middle of chain)  (periplasm)
   Genes: dacA or dacB or dacC or dacD
   MetaNetX MNXR143209

9. Murein L,D-carboxypeptidase (murein4p3p) (periplasm), EC 3.4.17.13
   H2O + Two linked disacharide tetrapeptide and tripeptide murein units (uncrosslinked, middle of chain) -> D-Alanine + Two linked disacharide tripeptide murein units (uncrosslinked, middle of chain)  (periplasm)
   MetaNetX MNXR143240

10. Murein D,D-carboxypeptidase (murein5p5p) (periplasm), EC 3.4.16.4
   H2O + Two linked disacharide pentapeptide murein units (uncrosslinked, middle of chain) -> D-Alanine + Two linked disacharide pentapeptide and tetrapeptide murein units (uncrosslinked, middle of chain)  (periplasm)
   Genes: dacA or dacB or dacC or dacD
   MetaNetX MNXR101431

11. Murein D,D-carboxypeptidase (murein5p4p) (periplasm), EC 3.4.16.4
   H2O + Two linked disacharide pentapeptide and tetrapeptide murein units (uncrosslinked, middle of chain) -> D-Alanine + Two linked disacharide tetrapeptide murein units (uncrosslinked, middle of chain)  (periplasm)
   Genes: dacA or dacB or dacC or dacD
   MetaNetX MNXR143208

12. Murein L,D-carboxypeptidase (murein4p4p) (periplasm), EC 3.4.17.13
   H2O + Two linked disacharide tetrapeptide murein units (uncrosslinked, middle of chain) -> D-Alanine + Two linked disacharide tetrapeptide and tripeptide murein units (uncrosslinked, middle of chain)  (periplasm)
   MetaNetX MNXR143238

13. Murein polymerizing transglycosylase 2 (three linked units)
   Two linked disacharide pentapeptide murein units (uncrosslinked, middle of chain) [periplasm] + Undecaprenyl-diphospho-N-acetylmuramoyl-(N-acetylglucosamine)-L-ala-D-glu-meso-2,6-diaminopimeloyl-D-ala-D-ala [cytosol] -> H+ [cytosol] + Three linked disacharide pentapeptide murein units (uncrosslinked, middle of chain) [periplasm] + Undecaprenyl diphosphate [cytosol]
   Genes: (mrcA and mviN) or (mrcB and mviN) or (mviN and pbpC)
   MetaNetX MNXR143250

14. Murein crosslinking transpeptidase 1A:(A2pm->D-ala) (periplasm)
   Three linked disacharide pentapeptide murein units (uncrosslinked, middle of chain) -> 2 D-Alanine + Three disacharide linked murein units (pentapeptide crosslinked tetrapeptide (A2pm->D-ala) tetrapeptide corsslinked tetrapeptide (A2pm->D-ala)) (middle of chain)  (periplasm)
   Genes: ftsI or mrdA or mrcA or mrcB
   MetaNetX MNXR143205

15. Murein D,D-carboxypeptidase (murein5px4px4p) (periplasm), EC 3.4.16.4
   H2O + Three disacharide linked murein units (pentapeptide crosslinked tetrapeptide (A2pm->D-ala) tetrapeptide corsslinked tetrapeptide (A2pm->D-ala)) (middle of chain) -> D-Alanine + Three disacharide linked murein units (tetrapeptide crosslinked tetrapeptide (A2pm->D-ala) & tetrapeptide corsslinked tetrapeptide (A2pm->D-ala)) (middle of chain)  (periplasm)
   Genes: dacA or dacB or dacC or dacD
   MetaNetX MNXR143207

Genes: ftsI, mrdA, mrcB, mrcA, dacA, dacB, dacC, dacD, mviN, pbpC

Subsystem: Murein Biosynthesis